EC 4.2.1.166: phosphinomethylmalate isomerase (BRENDA)
Synonyms: PMI
MetaCyc pathways: phosalacine biosynthesis; phosphinothricin tripeptide biosynthesis

Protein in Streptomyces viridochromogenes: pmi (Q4JFF1) [Heinzelmann 2001]
Function in Streptomyces viridochromogenes: physiological function (a mutant defective in Pmi fails to produce phosphinothricin tripeptide. Recombinant protein shows no standard aconitase activity with citrate as a substrate, and the corresponding gene is not able to complement an AcnA mutant) [Heinzelmann 2001]
Cloning in Streptomyces viridochromogenes: expression in Streptomyces lividans [Heinzelmann 2001]
Names used in Streptomyces viridochromogenes: PMI [Heinzelmann 2001]

Protein in Streptomyces viridochromogenes DSM 40736 / JCM 4977 / BCRC 1201 / Tue 494 / Tu 494: pmi (Q4JFF1) [Heinzelmann 2001]

References:
[Heinzelmann 2001] Heinzelmann, E.; Kienzlen, G.; Kaspar, S.; Recktenwald, J.; Wohlleben, W.; Schwartz, D. The phosphinomethylmalate isomerase gene pmi, encoding an aconitase-like enzyme, is involved in the synthesis of phosphinothricin tripeptide in Streptomyces viridochromogenes (2001), Appl. Environ. Microbiol., 67, 3603-3609.